SBML model, repository sybila/biodivine-boolean-models: Glucose Repression Signaling 2009 (part 2 of 2)

Publication: PMID 19144179

Background In the yeast Saccharomyces cerevisiae, the presence of high levels of glucose leads to an array of down-regulatory effects known as glucose repression. This process is complex due to the presence of feedback loops and crosstalk between different pathways, complicating the use of intuitive approaches to analyze the system. Results We established a logical model of yeast glucose repression, formalized as a hypergraph. The model was constructed based on verified regulatory interactions and it includes 50 gene transcripts, 22 proteins, 5 metabolites and 118 hyperedges. We computed the logical steady states of all nodes in the network in order to simulate wildtype and deletion mutant responses to different sugar availabilities. Evaluation of the model predictive power was achieved by comparing changes in the logical state of gene nodes with transcriptome data. Overall, we observed 71% true predictions, and analyzed sources of errors and discrepancies for the remaining. Conclusion Though the binary nature of logical (Boolean) models entails inherent limitations, our model constitutes a primary tool for storing regulatory knowledge, searching for incoherencies in hypotheses and evaluating the effect of deleting regulatory elements involved in glucose repression.

- MalRp: symbol S_44; in cytosol; initial 0; levels 0-1. Regulatory proteins of transcriptional activator of MAL genes (MAL23, MAL43, MAL63, MAL33, MAL13)
- Mig1p: symbol S_45; in cytosol; initial 0; levels 0-1. Represents the transcription factor: Regulatory protein MIG1 UniProt ID: P27705
- Mth1p: symbol S_46; in cytosol; initial 0; levels 0-1. Represents the protein: Protein MTH1 Regulator of Rgt1 activity
- HXT1: symbol S_47; in cytosol; initial 0; levels 0-1. Low-affinity glucose transporter HXT1 UniProt ID: P32465 Gene Name: HXT1
- MALS: symbol S_48; in cytosol; initial 0; levels 0-1. Maltase
- HXT4: symbol S_49; in cytosol; initial 0; levels 0-1. Low-affinity glucose transporter HXT4 UniProt ID: P32467 Gene Name: HXT4
- MEL1: symbol S_50; in cytosol; initial 0; levels 0-1. Melibiase, secreted galactosidase
- Snf1p: symbol S_54; in cytosol; initial 0; levels 0-1. Represents the protein: Carbon catabolite-derepressing protein kinase
- MIG3: symbol S_55; in cytosol; initial 0; levels 0-1. Represents the gene of the transcription factor: Transcription corepressor MIG3 UniProt ID: P39943
- Gal1p: symbol S_56; in cytosol; initial 0; levels 0-1. Protein of Galactokinase, posttranslational regulator of Gal80
- MalTp: symbol S_59; in cytosol; initial 0; levels 0-1. Regulatory protein of MalT
- maltose_int: symbol S_60; in cytosol; initial 0; levels 0-1. internal maltose
- CAT8: symbol S_61; in cytosol; initial 0; levels 0-1. Regulatory protein CAT8 gene Transcriptional activator
- PCK1: symbol S_62; in cytosol; initial 0; levels 0-1. Gene transcript of Phosphoenolpyruvate carboxykinase
- MTH1: symbol S_63; in cytosol; initial 0; levels 0-1. Represents the gene of: Protein MTH1 Regulator of Rgt1 activity UniProt ID: P35198
- 4ORFs: symbol S_64; in cytosol; initial 0; levels 0-1. Putative Open Reading Frames
- GAL10: symbol S_65; in cytosol; initial 0; levels 0-1. UDP-glucose-4-epimerase UniProt AccessionID: Q14376
- MIG2: symbol S_67; in cytosol; initial 0; levels 0-1. Represents the gene of the transcription factor: Regulatory protein MIG2 UniProt ID: P53035 Gene name: MIG2
- MDH2: symbol S_68; in cytosol; initial 0; levels 0-1. Cytoplasmic malate dehydrogenase
- HXT2: symbol S_69; in cytosol; initial 0; levels 0-1. High-affinity glucose transporter HXT1 UniProt ID: P23585 Gene Name: HXT2
- Std1p: symbol S_70; in cytosol; initial 0; levels 0-1. Represents the protein: Protein STD1 Regulator of Rgt1 activity UniProt ID: Q02794
- HXT5: symbol S_71; in cytosol; initial 0; levels 0-1. Hexotransporter 5 UniProt AccessionID: P38695
- Gal2p: symbol S_72; in cytosol; initial 0; levels 0-1. Protein of Galactose permease
- Glc7Reg1: symbol S_73; in cytosol; initial 0; levels 0-1. Serine/threonine-protein phosphatase PP1-2 UniProt ID: P32598 cAMP-dependent protein kinase regulatory subunit

Logical rules
- Gal80p: level 1 if S_21 = 1 and not (S_56 = 1 or S_10 = 1); otherwise 0
   inputs: Gal3p (inhibits), GAL80 (activates), Gal1p (inhibits)
   GAL80 positively regulates Gal80p [1]. Gal3p negatively regulates Gal80p [1]. Gal1p negatively regulates Gal80p [1].
- GAL1: level 1 if S_22 = 1 and not (S_45 = 1); otherwise 0
   inputs: Mig1p (inhibits), Gal4p (activates)
   GAL1 is positively regulated by Gal4p [1, 2]. GAL1 is negatively regulated by Mig1p [1, 2, 3]
- JEN1: level 1 if S_6 = 1; otherwise 0
   inputs: Cat8p (activates)
   JEN1 is activated by Cat8p [1, 2]
- FBP1: level 1 if S_6 = 1 or S_17 = 1; otherwise 0
   inputs: Sip4p (activates), Cat8p (activates)
   Cat8p positively regulates FBP1 [1, 2, 3]. Sip4p positively regulates FBP1 [1, 2, 3].
- HXT8: level 1 if not (S_26 = 1); otherwise 0
   inputs: Rgt1p (inhibits)
   Rgt1p is an inhibitor of HXT8 [1,2]
- Cat8p: level 1 if S_61 = 1 and S_54 = 1; otherwise 0
   inputs: Snf1p (activates), CAT8 (activates)
   Snf1p positively regulates Cat8p [1]. CAT8 positively regulates Cat8p [1]
- Mig2p: level 1 if S_67 = 1; otherwise 0
   inputs: MIG2 (activates)
   MIG2 activates Mig2p [1, 2, 3].
- Gal3p: level 1 if S_35 = 1 and S_28 = 1; otherwise 0
   inputs: GAL3 (activates), galactose_int (activates)
   GAL3 in conjunction with galactose_int positively regulates Gal3p [1]
- SIP4: level 1 if S_6 = 1; otherwise 0
   inputs: Cat8p (activates)
   Activated by Cat8p [1, 2, 3, 4]
- SUC2: level 1 if not (S_45 = 1 or S_7 = 1); otherwise 0
   inputs: Mig2p (inhibits), Mig1p (inhibits)
   Mig1p and Mig2p are negative regulators of Suc2 [1,2,3]
- MALR: level 1 if not (S_45 = 1); otherwise 0
   inputs: Mig1p (inhibits)
   Mig1p negatively regulates MALR [1, 2, 3]
- ACS1: level 1 if S_6 = 1; otherwise 0
   inputs: Cat8p (activates)
   Cat8p activates ACS1 [1, 2].
- Sip4p: level 1 if S_12 = 1 and S_54 = 1; otherwise 0
   inputs: Snf1p (activates), SIP4 (activates)
   Sn1p positively regulates Sip4p [1]. SIP4 positively regulates Sip4p [1]
- SFC1: level 1 if S_6 = 1; otherwise 0
   inputs: Cat8p (activates)
   SFC1 is activated by Cat8p [1, 2].
- Gal4p: level 1 if S_25 = 1 and not (S_1 = 1); otherwise 0
   inputs: GAL4 (activates), Gal80p (inhibits)
   GAL4 positively regulates Gal4p [1]. Gal80p negatively regulates Gal4p [1].
- Snf3p: level 1 if S_11 = 1 and S_66 = 1; otherwise 0
   inputs: glucose_ext (activates), SNF3 (activates)
   Glucose_ext and SNF3 are required to activate Snf3p [1, 2, 3, 4, 5, 6].
- SCF_grr1: level 1 if S_51 = 1; otherwise 0
   inputs: GRR1 (activates)
   GRR1 must be active for SCF_grr1 to be active [1, 2].
- GAL4: level 1 if not (S_45 = 1); otherwise 0
   inputs: Mig1p (inhibits)
   GAL4 is negatively regulated by Mig1p [1, 2, 3].
- Rgt1p: level 1 if S_18 = 1 and (S_46 = 1 or S_70 = 1); otherwise 0
   inputs: Mth1p (activates), RGT1 (activates), Std1p (activates)
   RGT1 and either Mth1p or Std1p must be active to activate Rgt1p [1, 2, 3, 4].
- galactose_int: level 1 if S_34 = 1 and S_72 = 1; otherwise 0
   inputs: Gal2p (activates), galactose_ext (activates)
   Gal2p positively regulates galactose_int [1]. Galactose_ext positively regulates galactose_int [1]
- GAL7: level 1 if S_25 = 1; otherwise 0
   inputs: GAL4 (activates)
   GAL7 is activated by GAL4 [1, 2, 3]
- IDP2: level 1 if S_6 = 1; otherwise 0
   inputs: Cat8p (activates)
   Cat8p positively regulates IDP2 [1, 2]
- MLS1: level 1 if S_6 = 1 or S_17 = 1; otherwise 0
   inputs: Sip4p (activates), Cat8p (activates)
   Cat8p positively regulates MLS1 [1, 2, 3]. Sip4p positively regulates MLS1 [1, 2, 3].
- GAL3: level 1 if not (S_45 = 1); otherwise 0
   inputs: Mig1p (inhibits)
   Mig1 negatively regulates GAL3 [1, 2, 3]
- Gal11p: level 1 if S_8 = 1; otherwise 0
   inputs: GAL11 (activates)
   GAL11 positively regulates Gal11p [1]
- HXT3: level 1 if not (S_26 = 1 and S_46 = 1); otherwise 0
   inputs: Mth1p (activates), Rgt1p (inhibits)
   HXT3 has two negative regulators in this model: Mth1p and Rgt1p [1, 2, 3].
- Mig3p: level 1 if S_55 = 1 and not (S_54 = 1); otherwise 0
   inputs: MIG3 (activates), Snf1p (inhibits)
   Mig3p is activated by MIG3 and deactivated by Snf1p [1, 2, 3].
- GAL5: level 1 if S_22 = 1; otherwise 0
   inputs: Gal4p (activates)
   Gal4p positively regulates GAL5 [1, 2, 3].
- Yck1p: level 1 if S_9 = 1; otherwise 0
   inputs: YCK1_2 (activates)
   YCK1/2 is a positive regulator of Yck1p [1, 2, 3].
- ICL1: level 1 if S_6 = 1 or S_17 = 1; otherwise 0
   inputs: Sip4p (activates), Cat8p (activates)
   Cat8p positively regulates ICL1 [1, 2, 3]. Sip4p positively regulates ICL1 [1, 2, 3].
- Rgt2p: level 1 if S_11 = 1 and S_42 = 1; otherwise 0
   inputs: glucose_ext (activates), RGT2 (activates)
   Both extracellular glucose and RGT2 must be active for Rgt2p to be activated [1, 2, 3, 4, 5, 6].
- MalRp: level 1 if S_14 = 1 and S_60 = 1; otherwise 0
   inputs: MALR (activates), maltose_int (activates)
   maltose_int positively regulates MalRp [1]. MALR positively regulates MalRp [1]
- Mig1p: level 1 if S_20 = 1 and not (S_54 = 1); otherwise 0
   inputs: Snf1p (inhibits), MIG1 (activates)
   Mig1p is activated by MIG1 and deactivated by Snf1p [1, 2, 3].
- Mth1p: level 1 if S_63 = 1 and not (S_24 = 1) or S_63 = 1 and not (S_43 = 1 or S_23 = 1) or S_63 = 1 and not (S_40 = 1); otherwise 0
   inputs: MTH1 (activates), Yck1p (inhibits), Snf3p (inhibits), SCF_grr1 (inhibits), Rgt2p (inhibits)
   MTH1 activates Mth1p, while Rgt2p, SCF_grr1, Snf3p, and Yck1p are negative regulators of Mth1p [1, 2, 3, 4, 5, 6].
- HXT1: level 1 if not (S_26 = 1 and (S_46 = 1 or S_70 = 1)); otherwise 0
   inputs: Mth1p (activates), Rgt1p (inhibits), Std1p (activates)
   HXT1 is repressed by Rgt1 in the presence of Std1 or Mth1 [1].
- MALS: level 1 if S_44 = 1 and not (S_45 = 1); otherwise 0
   inputs: Mig1p (inhibits), MalRp (activates)
   MalRp positively regulates MALS [1, 2, 3]. Mig1p negatively regulates MALS [1, 2, 3].
- HXT4: level 1 if not (S_45 = 1 or S_26 = 1 and S_46 = 1); otherwise 0
   inputs: Mth1p (activates), Mig1p (inhibits), Rgt1p (inhibits)
   Rgt1p and Mig1p are both negative regulators of HXT4 in the presence of Mth1p [1, 2, 3, 4]
- MEL1: level 1 if S_22 = 1 or not (S_45 = 1 or S_22 = 1); otherwise 0
   inputs: Mig1p (inhibits), Gal4p (activates)
   Gal4p positively regulates GAL4 [1, 2, 3]. Mig1p negatively regulates MEL1 [1, 4, 5].
- Snf1p: level 1 if S_32 = 1 and S_52 = 1 and not (S_73 = 1); otherwise 0
   inputs: SNF1 (activates), Glc7Reg1 (inhibits), SNF4 (activates)
   SNF1 and SNF4 must both be present to activate Snf1p. Glc7Reg1 is a negative regulator dominant over both activators [1, 2, 3].
- MIG3: level 1 if not (S_26 = 1); otherwise 0
   inputs: Rgt1p (inhibits)
   MIG3 is repressed by Rgt1 [1,2].
- Gal1p: level 1 if S_2 = 1; otherwise 0
   inputs: GAL1 (activates)
   GAL1 positively regulates Gal1p [1]
- MalTp: level 1 if S_58 = 1; otherwise 0
   inputs: MALT (activates)
   MALT positively regulates MalTp [1]
- maltose_int: level 1 if S_57 = 1 and S_59 = 1; otherwise 0
   inputs: MalTp (activates), maltose_ext (activates)
   MalTp positively regulates maltose_int [1]. Maltose_ext positively regulates maltose_int [1]
- CAT8: level 1 if not (S_45 = 1); otherwise 0
   inputs: Mig1p (inhibits)
   Mig1p negatively regulates Cat8 [1, 2, 3, 4]
- PCK1: level 1 if S_6 = 1; otherwise 0
   inputs: Cat8p (activates)
   Cat8p activates PCK1 [1, 2].
- MTH1: level 1 if not (S_45 = 1 and S_7 = 1); otherwise 0
   inputs: Mig2p (activates), Mig1p (inhibits)
   Repressed by Mig21 and Mig2 [1, 2].
- 4ORFs: level 1 if not (S_18 = 1); otherwise 0
   inputs: RGT1 (inhibits)
   RGT negatively regulates the 4ORFs [1, 2].
- GAL10: level 1 if S_25 = 1; otherwise 0
   inputs: GAL4 (activates)
   GAL10 is activated by GAL4 [1, 2, 3]
- MIG2: level 1 if not (S_26 = 1); otherwise 0
   inputs: Rgt1p (inhibits)
   MIG2 is repressed by Rgt1 [1,2].
- MDH2: level 1 if S_6 = 1 or S_17 = 1; otherwise 0
   inputs: Sip4p (activates), Cat8p (activates)
   Cat8p positively regulates MDH2 [1, 2, 3]. Sip4p positively regulates MDH2 [1, 2, 3].
- HXT2: level 1 if not (S_26 = 1 or S_45 = 1); otherwise 0
   inputs: Mig1p (inhibits), Rgt1p (inhibits)
   HXT2 is negatively regulated by Mig1p AND Rgt1p [1, 2, 3].
- Std1p: level 1 if S_27 = 1 and not (S_24 = 1) or S_27 = 1 and not (S_40 = 1) or S_27 = 1 and not (S_43 = 1 or S_23 = 1); otherwise 0
   inputs: Yck1p (inhibits), STD1 (activates), Snf3p (inhibits), SCF_grr1 (inhibits), Rgt2p (inhibits)
   STD1 activates Std1p, while Rgt2p, SCF_grr1, Snf3p, and Yck1p are negative regulators of Std1p [1, 2, 3, 4, 5, 6].
- HXT5: level 1 if not (S_26 = 1); otherwise 0
   inputs: Rgt1p (inhibits)
   Rgt1p negatively regulates HXT5 [1, 2]
- Gal2p: level 1 if S_53 = 1; otherwise 0
   inputs: GAL2 (activates)
   GAL2 positively regulates Gal2p [1]
- Glc7Reg1: level 1 if S_29 = 1 and S_11 = 1 and S_15 = 1; otherwise 0
   inputs: glucose_ext (activates), GLC7 (activates), REG1 (activates)
   To activate the Glc7Reg1 complex, extracellular glucose must be present as well as the components of the complex. In this model, Glc7 AND Glucose_ext AND Reg1 must be active to activate Glc7Reg1 [1,2,3,4].